propane degradation II (MetaCyc pathway)

5 reactions in ModelSEED biochemistry, ordered through shared intermediates.

1. NADH + O2 + H+ + Propane => H2O + NAD + 2-Propanol
  propane,NADH:oxygen oxidoreductase, rxn40441; EC 1.14.13.227
2. NAD + 2-Propanol <=> NADH + H+ + Acetone
  propan-2-ol:NAD+ oxidoreductase, rxn40442; EC 1.1.1.M22; dG'0 0.8 +/- 0.7 kcal/mol (openTECR)
3. NADH + O2 + H+ + Acetone => H2O + NAD + Acetol
  unnamed reaction, rxn47406
4. NADPH + O2 + H+ + Acetol => H2O + NADP + hydroxymethylene acetate
  unnamed reaction, rxn48129
5. hydroxymethylene acetate => Acetate + Formaldehyde + H+
  unnamed reaction, rxn46409; dG'0 -10.7 +/- 0.7 kcal/mol (eQuilibrator)

Classes: Propane Degradation; Carbohydrate Degradation; Degradation/Utilization/Assimilation